Caption: Proposed model for the involvement of RpoN in the regulation of tobramycin tolerance in the stationary growth (A) and logarithmic phase growth (B) in nutrient-rich medium. (A) RpoN stimulates the expression of the genes involved in the translation apparatus and positively affects the synthesis of ribosome components. Upon exposure to tobramycin, RpoN counteracts the negative effects of tobramycin on translation by increasing the expression of relA, which in turn produces the effector of the stringent response, ppGpp. ppGpp promotes survival in the presence of tobramycin by inducing translational inactivity and affecting the growth rate. The translational inactivity produced by ppGpp blocks tobramycin from exerting its effect on the ribosome and consequently leads to tobramycin tolerance. In addition, RpoN positively affects the expression of rpoS in the presence of tobramycin and employs RsmA to overcome the effect of tobramycin, likely by increasing the mRNA stability of a gene potentially involved in tobramycin tolerance. RpoN increases the expression of gacA in response to tobramycin, which probably occurs through a ppGpp-dependent pathway. (B) During the logarithmic phase of growth, RpoN employs the RpoS-dependent pathway, which in turn activates additional stress-response genes promoting the survival to tobramycin. RpoN profoundly downregulates the expression of rsmA in response to tobramycin. Furthermore, RpoS negatively affects the expression of gacA in the presence of tobramycin. The mutant deficient in rpoN and rpoS demonstrates (i) the loss of tobramycin-mediated inhibition of relA expression, (ii) a consequent increase in ppGpp production, and (iii) suggests ppGpp-dependent upregulation of gacA, which together lead to tobramycin tolerance. The detailed regulation network is described in the Discussion. OM, outer membrane; PS, periplasmic space; IM, inner membrane; TOB, tobramycin; → represents positive control; ⊥ represents negative control.
Paper: RpoN Promotes Pseudomonas aeruginosa Survival in the Presence of Tobramycin. Darija Viducic, et al. Front Microbiol. 2017;8:839. PMC5427110, F6
Pathway figure: Proposed model for the involvement of RpoN in the regulation of tobramycin tolerance in the stationary growth (A) and logarithmic phase growth (B) in nutrient-rich medium
